Reproductive meristem phase change

Organism: Oryza sativa
Source: Plant Reactome R-OSA-9608575; GO: vegetative to reproductive phase transition of meristem (GO:0010228)

Part of: Reproductive structure development
Contains the pathways:
- Flowering
- Branch meristem development
- Inflorescence meristem development
- Flower meristem development
- Spikelet meristem development

After transition to the reproductive phase, normal shoot apical meristems (SAMs) converted to inflorescence meristem (IM) to produce panicle. Then, the IM starts to initiate branch meristems (BMs). Among the meristems that are generated from the BMs, early ones acquire BM identity and grow as next order branches while later ones are specified as determinate spikelet meristems (SMs). The pattern of branching is determined by the timing of the meristem phase shift from the BM to the SM. Delays in SM specification lead to reiterations of branching, resulting in larger inflorescences that could potentially produce more grain. Conversely, the acceleration of SM specification results in smaller inflorescences with fewer spikelets (Kyozuka et al., 2014). Many genes have been identified as regulators of phase change in rice. Various microRNAs e.g., miR156, miR172, miR159, miR396, miR529 and their target genes regulate rice tiller and panicle branching. At early vegetative stage, miR156 promotes tillering by inhibiting SPL genes. After reproductive transition, SPL genes reach the highest levels at the early panicle stage. miR156 and miR529 at reproductive stage would maintain the SPL expression to the more optimal levels, thus promoting panicle branching. At the downstream, the miR172/AP2 pathway is used in regulating panicle, but not tiller, branching. Therefore, the activities of the miR156/miR529/SPL and miR172/AP2 pathways harmoniously coordinate vegetative and reproductive branching by shifting gene networks in different developmental stages (Wang et al., 2015).
PMID: 22136599, 26631749, 22332708, 17287810, 18305171, 16792694, 26096631, 24170127, 19454733, 26864016, 20590996, 13130077, 14688295, 28551765, 28665396, 22253868, 24596329, 20017947, 12148532, 18765808, 26224560, 17144896, 22003982, 19346465, 24507502

Steps (the source gives no order; links and order are inferred where one step's product is used by another):

Step 1. Translation of GRF10
Inputs: GRF10 mRNA
Outputs: GRF10
Location: cytosol
Inhibited by: GRF10 mRNA:miR396d
Where:
  GRF10 mRNA:miR396d = complex of miR396d, GRF10 mRNA
PMID: 24596329
Next: step 2

Step 2. Localization of GRF10
Inputs: GRF10 [cytosol]
Outputs: GRF10 [nucleoplasm]
Next: step 3

Step 3. GRF10:GIF1 complex formation
Inputs: GIF1 + GRF10
Outputs: GRF10:GIF1 complex
Location: nucleoplasm
Where:
  GRF10:GIF1 complex = complex of GIF1, GRF10
Next: step 7, step 8

Step 4. Translation of GRF6
Inputs: GRF6 (RNA)
Outputs: GRF6
Location: cytosol
Inhibited by: GRF6 mRNA:miR396b | GRF6 mRNA:miR396d
Where:
  GRF6 mRNA:miR396b = complex of GRF6 (RNA), miR396b
  GRF6 mRNA:miR396d = complex of GRF6 (RNA), miR396d
Next: step 5

Step 5. Localization of GRF6
Inputs: GRF6 [cytosol]
Outputs: GRF6 [nucleoplasm]
Next: step 6, step 9

Step 6. GRF6:GIF1 complex formation
Inputs: GIF1 + GRF6
Outputs: GRF6:GIF1 complex
Location: nucleoplasm
Where:
  GRF6:GIF1 complex = complex of GIF1, GRF6
Next: step 7, step 8

Step 7. Transcription of CR4
OsCR4, an active receptor-like kinase, plays an essential role in maintaining the interlocking of the palea and lemma by promoting epidermal cell differentiation. Electrophoretic mobility shift assays showed that both OsGRF10 and OsGRF6 proteins bind to the OsCR4 promoter but OsGIF1 enhances the transactivation activity of OsGRF10 to the promoter of CR4 compared with OsGRF10 alone.
Inputs: CR4 gene (LOC4333525)
Outputs: CR4 mRNA
Location: nucleoplasm
Activators (+): GRF10:GIF1 complex | GRF6:GIF1 complex
PMID: 24596329

Step 8. Transcription of JMJ706
Rice JMJ706 is constitutively expressed and loss-of-function mutations resulted in spikelet development defects. Overexpression of OsJMJ706 partly rescues the abnormal floret phenotypes of miR397d overexpressing lines, thus suggest OsJMJ706 is involved in OsmiR396d mediated floret development in rice. JMJ706 is the direct target of GRF6 and GRF10 and both transcription factors interact with their coactivator OsGIF1 to promote the transcription of OsJMJ706, and mediate development of husks and floral organ identity in rice.
Inputs: JMJ706 gene (LOC4349499)
Outputs: JMJ706 mRNA
Location: nucleoplasm
Activators (+): GRF10:GIF1 complex | GRF6:GIF1 complex
PMID: 24596329

Step 9. Transcription of MADS34
Inputs: MADS34 gene (LOC4334141)
Outputs: MADS34 mRNA
Location: nucleoplasm
Activators (+): GRF6
Inhibited by: MADS1

Step 10. Translation of SPL14
Inputs: SPL14 (Os08T0509600) (RNA)
Outputs: IPA1 (SPL14)
Location: cytosol
Inhibited by: SPL14 mRNA:miR156
Where:
  SPL14 mRNA:miR156 = complex of SPL14 (Os08T0509600) (RNA), miR156
  miR156 = any of miR156a, miR156b, miR156c, miR156d, miR156e, miR156f, miR156g, miR156h, miR156i, miR156j, miR156l, miR156k
Next: step 11

Step 11. Localization of SPL14
Inputs: IPA1 (SPL14) [cytosol]
Outputs: IPA1 (SPL14) [nucleoplasm]
Next: step 12, step 14

Step 12. Transcription of LAX1
Inputs: LAX1 gene (LOC4327431)
Outputs: LAX1 mRNA
Location: nucleoplasm
Inhibited by: IPA1 (SPL14)
PMID: 26631749, 13130077, 19346465
Next: step 13

Step 13. Translation of LAX1
Inputs: LAX1 mRNA
Outputs: LAX1
Location: nucleoplasm

Step 14. Transcription of RFL
Inputs: RFL gene (LOC4336857)
Outputs: RFL mRNA
Location: nucleoplasm
Activators (+): IPA1 (SPL14)
PMID: 26631749, 18305171

Step 15. Translation of AFB2
Inputs: AFB2 mRNA
Outputs: AFB2 (Os04g0395600)
Location: cytosol
Inhibited by: AFB2 mRNA:miR393a
Where:
  AFB2 mRNA:miR393a = complex of miR393a, AFB2 mRNA
PMID: 22253868
Next: step 16

Step 16. Localization of AFB2
Inputs: AFB2 (Os04g0395600) [cytosol]
Outputs: AFB2 (Os04g0395600) [nucleoplasm]
Next: step 19

Step 17. Translation of TIR1
Inputs: TIR1 mRNA
Outputs: TIR1 (Os05g0150500)
Location: cytosol
Inhibited by: TIR1 mRNA:miR393a
Where:
  TIR1 mRNA:miR393a = complex of miR393a, TIR1 mRNA
PMID: 22253868
Next: step 18

Step 18. Localization of TIR1
Inputs: TIR1 (Os05g0150500) [cytosol]
Outputs: TIR1 (Os05g0150500) [nucleoplasm]
Next: step 19

Step 19. Negative regulation of AUX1 by TIR1 and AFB2
Downregulation of OsAFB2 and OsTIR1 leads to reduced expression of an auxin transporter (OsAUX1). Low levels of OsAUX1 results in a decrease of auxin transported to the auxiliary buds (Xia et al., 2012).
Outputs: AUX1 (Os01g0856500)
Location: plasma membrane
Inhibited by: AFB2 (Os04g0395600) [nucleoplasm] | TIR1 (Os05g0150500) [nucleoplasm]
PMID: 22253868
Next: step 20

Step 20. Expression of TB1
Low levels of OsAUX1 results in a decrease of auxin transported to the auxiliary buds. The low auxin in auxiliary buds reduces expression of a tillering inhibitor (OsTB1). The downregulation of OsTB1 promotes the tillering of rice (Xia et al., 2012).
Inhibited by: AUX1 (Os01g0856500) [plasma membrane]
PMID: 22253868

Step 21. Translation of IDS1
Inputs: IDS1 mRNA
Outputs: IDS1 (Os03g0818800)
Location: cytosol
Inhibited by: IDS1 mRNA:miR172
Where:
  IDS1 mRNA:miR172 = complex of miR172, IDS1 mRNA
  miR172 = any of miR172a, miR172d
PMID: 26224560, 22003982
Next: step 22

Step 22. Localization of IDS1
Inputs: IDS1 (Os03g0818800) [cytosol]
Outputs: IDS1 (Os03g0818800) [nucleoplasm]
Next: step 26, step 23

Step 23. IDS1:ASP1 complex formation
Inputs: TPL/TPR2 + IDS1 (Os03g0818800)
Outputs: IDS1:ASP1 complex
Location: nucleoplasm
Where:
  IDS1:ASP1 complex = complex of TPL/TPR2, IDS1 (Os03g0818800)

Step 24. Translation of SNB
Inputs: SNB mRNA
Outputs: SNB (AP2-3)
Location: cytosol
Inhibited by: SNB mRNA:miR172
Where:
  SNB mRNA:miR172 = complex of miR172, SNB mRNA
PMID: 26224560, 22003982, 17144896
Next: step 25

Step 25. Localization of SNB
Inputs: SNB (AP2-3) [cytosol]
Outputs: SNB (AP2-3) [nucleoplasm]
Next: step 26, step 27

Step 26. Transcription of Ehd1
Inputs: Ehd1 gene (LOC107276289)
Outputs: Ehd1 mRNA
Location: nucleoplasm
Inhibited by: IDS1 (Os03g0818800) | SNB (AP2-3)
PMID: 26224560

Step 27. SNB:ASP1 complex formation
Inputs: TPL/TPR2 + SNB (AP2-3)
Outputs: SNB:ASP1 complex
Location: nucleoplasm
Where:
  SNB:ASP1 complex = complex of SNB (AP2-3), TPL/TPR2

Step 28. Translation of GAMYB
miR159a mediated cleavage of OsGAMYB and OsGAMYBL1 mRNA was occured in rice anthers. OsGAMYB and OsGAMYBL1 are not transcribed in vegetative organs. In miR159 overexpression lines, reduced level of mRNAs for OsGAMYB and OsGAMYBL1 was observed in transgenic callus. Negative correlations were observed between the expression levels of OsGAMYB and OsGAMYBL1 and the miR159 expression. miR159 overexpressing lines show severe defect in elongation of top internode and developed malformed flowers within the leaf sheaths. Knockout mutants of OsGAMYB and GAMYBL1 also showed similar defect.
Inputs: GAMYB mRNA
Outputs: GAMYB
Location: cytosol
Inhibited by: GAMYB mRNA:miR159a
Where:
  GAMYB mRNA:miR159a = complex of miR159a, GAMYB mRNA
PMID: 16792694
Next: step 29

Step 29. Localization of GAMYB
Inputs: GAMYB [cytosol]
Outputs: GAMYB [nucleoplasm]

Step 30. Translation of GAMYBL1
miR159a mediated cleavage of OsGAMYB and OsGAMYBL1 mRNA was occured in rice anthers. OsGAMYB and OsGAMYBL1 are not transcribed in vegetative organs. In miR159 overexpression lines, reduced level of mRNAs for OsGAMYB and OsGAMYBL1 was observed in transgenic callus. Negative correlations were observed between the expression levels of OsGAMYB and OsGAMYBL1 and the miR159 expression. miR159 overexpressing lines show severe defect in elongation of top internode and developed malformed flowers within the leaf sheaths. Knockout mutants of OsGAMYB and GAMYBL1 also showed similar defect.
Inputs: GAMYBL1 mRNA
Outputs: GAMYBL1 (GAMYB-like1)
Location: cytosol
Inhibited by: GAMYBL1 mRNA:miR159a
Where:
  GAMYBL1 mRNA:miR159a = complex of GAMYBL1 mRNA, miR159a
PMID: 16792694
Next: step 31

Step 31. Localization of GAMYBL1
Inputs: GAMYBL1 (GAMYB-like1) [cytosol]
Outputs: GAMYBL1 (GAMYB-like1) [nucleoplasm]

Step 32. Translation of SPL17
OsSPL17 is significantly repressed by miR529a but not miR529b. Overexpression lines of miR529a produce fewer number of spiklets with smaller panicles.
Inputs: SPL17 mRNA
Outputs: SPL17
Location: cytosol
Inhibited by: SPL17 mRNA:miR529a
Where:
  SPL17 mRNA:miR529a = complex of SPL17 mRNA, miR529a
Next: step 33

Step 33. Localization of SPL17
Inputs: SPL17 [cytosol]
Outputs: SPL17 [nucleoplasm]

Step 34. Transcription of RCN1
Inputs: RCN1 gene (LOC4349798)
Outputs: RCN1 mRNA
Location: nucleoplasm
Inhibited by: MADS34
Next: step 35

Step 35. Translation of RCN1
Inputs: RCN1 mRNA [nucleoplasm]
Outputs: RCN1 (Os11g0152500) [cytosol]

Step 36. Conversion of inactive cytokinin to active cytokinin
LOG directly converts inactive cytokinin nucleotides to the free-base forms, which are biologically active, by its cytokinin- specific phosphoribohydrolase activity. LOG mRNA is specifically localized in shoot meristem tips, indicating the activation of cytokinins in a specific developmental domain (Kurakawa et al., 2007).
Inputs: H2O + 9-ribosyl-trans-zeatin 5'-phosphate [cytosol]
Outputs: trans-zeatin [cytosol] + D-ribose 5-phosphate [cytosol]
Enzyme or catalyst: LOG [cytosol], hydrolase activity, hydrolyzing N-glycosyl compounds (EC 3.2.2)
Where:
  D-ribose 5-phosphate = D-ribofuranose 5-phosphate(2-)
PMID: 17287810

Members (sub-pathways included) (55): AFB2, AP2-3, CR4, Ehd1, GAMYB, GAMYB-like1, GAMYBL1, GIF1, GRF10, GRF6, IDS1, JMJ706, LAX1, LOC107276289, LOC4327431, LOC4333525, LOC4334141, LOC4336857, LOC4349499, LOC4349798, LOG, MADS1, MADS34, Os01g0856500, Os03g0818800, Os04g0395600, Os05g0150500, Os08T0509600, Os11g0152500, RCN1, RFL, SNB, SPL14, SPL17, TIR1, TPR2, miR156a, miR156b, miR156c, miR156d, miR156e, miR156f, miR156g, miR156h, miR156i, miR156j, miR156k, miR156l, miR159a, miR172a, miR172d, miR393a, miR396b, miR396d, miR529a